# PSRC1 (proline and serine rich coiled-coil 1)

Organism: Homo sapiens
Source: PhosphoSitePlus regulatory sites

Modified sites with a known effect (5):
- S22 phosphorylation: TLDFGGLsPSDSREE | domain GTSE1_N | process: cytoskeletal reorganization | PMID 21473853
- S65 phosphorylation: APQGVRLsLGPLSPE | domain GTSE1_N | process: cytoskeletal reorganization | PMID 21473853
- S70 phosphorylation: RLSLGPLsPEKLEEI | domain GTSE1_N | process: cytoskeletal reorganization | PMID 21473853
- S223 phosphorylation: RAAKLRVsGSGEFVG | process: cytoskeletal reorganization | PMID 21473853
- S225 phosphorylation: AKLRVSGsGEFVGLT | process: cytoskeletal reorganization | PMID 21473853

UniProt: Q6PGN9
